# NtrC regulon

Organism: Enterobacter sp. 638
Source: RegPrecise 3
Regulator type: Transcription factor
Regulation mode: activator (repressor)
Size: 33 genes in 11 operons
Method: comparative genomics reconstruction; positions are relative to the first gene's start codon

Regulated operons:
Operon ntrB-ntrC
  Site: TGCACTAAATTAGTGCA at -38 (score 5.8)
  ntrB (Ent638_4097): Nitrogen regulation protein NR(II) (EC 2.7.3.-)
  ntrC (Ent638_4098): Nitrogen regulation protein NR(I), Fis family
Operon glnA
  Sites: CGCACCATTATGGTGCT at -237 (score 5.3); AGCACTATAATGGTGCA at -205 (score 5.6)
  glnA (Ent638_4096): Glutamine synthetase type I (EC 6.3.1.2)
Operon rutA-rutB-rutC-rutD-rutE-rutF-rutG
  Site: TGCACCGCCATCGCGCA at -227 (score 4.1)
  rutA (Ent638_1525): Pyrimidine oxygenase
  rutB (Ent638_1524): Peroxyureidoacrylate / ureidoacrylate amido hydrolase
  rutC (Ent638_1523): Aminoacrylate peracid reductase
  rutD (Ent638_1522): Aminoacrylate hydrolase
  rutE (Ent638_1521): 3-hydroxy propionic acid dehydrogenase
  rutF (Ent638_1520): Flavin reductase
  rutG (Ent638_1519): Uracil permease
Operon astC-astA-astD-astB-astE
  Sites: TGCACCATTTCGACGCG at -324 (score 3.9); TGCCCTCAAACAGGGCG at -304 (score 3.9)
  astC (Ent638_1696): Succinylornithine transaminase (EC 2.6.1.81)
  astA (Ent638_1697): Arginine N-succinyltransferase (EC 2.3.1.109)
  astD (Ent638_1698): Succinylglutamic semialdehyde dehydrogenase (EC 1.2.1.71)
  astB (Ent638_1699): Succinylarginine dihydrolase (EC 3.5.3.23)
  astE (Ent638_1700): Succinylglutamate desuccinylase (EC 3.5.1.96)
Operon glnK-amtB
  Site: TGCACTGTCATGGTGCG at -160 (score 5.3)
  glnK (Ent638_0918): nitrogen regulatory protein P-II
  amtB (Ent638_0919): Ammonium transporter
Operon gltI-gltJ-gltK-gltL
  Sites: CGCACCATCAAAGTTCA at -230 (score 4.4); AGCACCGAAACGGTGCA at -208 (score 5.3)
  gltI (Ent638_1182): Glutamate-aspartate ABC transporter, substrate-binding component
  gltJ (Ent638_1181): Glutamate-aspartate ABC transporter, transmembrane component 1
  gltK (Ent638_1180): Glutamate-aspartate ABC transporter, transmembrane component 2
  gltL (Ent638_1179): Glutamate-aspartate ABC transporter, ATP-binding component
Operon hisJ-hisQ-hisM-hisP
  Sites: TTCCCTGTCACGGTGCG at -212 (score 4.1); TGACCCAATATGGTGCA at -182 (score 5.2)
  hisJ (Ent638_2858): Histidine ABC transporter, substrate-binding component
  hisQ (Ent638_2857): Histidine ABC transporter, transmembrane component 1
  hisM (Ent638_2856): Histidine ABC transporter, transmembrane component 2
  hisP (Ent638_2855): Histidine ABC transporter, ATP-binding component
Operon glnH-glnP-glnQ
  Sites: CGCACCAAAACAGTGCC at -172 (score 5); TGCCTCACTTTGGTGCA at -159 (score 4.5)
  glnH (Ent638_1298): Glutamine ABC transporter, substrate-binding component
  glnP (Ent638_1297): Glutamine ABC transporter, transmembrane component
  glnQ (Ent638_1296): Glutamine ABC transporter, ATP-binding component
Operon nac
  Site: TGCACGATTCTGGTGCA at -206 (score 4.8)
  nac (Ent638_2564): Nitrogen assimilation transcriptional regulator, LysR family
Operon potG-potH-potI
  Site: CGCACCGAAAGGGTGCG at -53 (score 4.8)
  potG (Ent638_1369): Putrescine ABC transporter, ATP-binding component
  potH (Ent638_1370): Putrescine ABC transporter, transmembrane component 2
  potI (Ent638_1371): Putrescine ABC transporter, transmembrane component 1
Operon ygjG
  Site: TGCACTACTACAGTGCA at -215 (score 5)
  ygjG (Ent638_3528): Putrescine aminotransferase (EC 2.6.1.82)

Biological process: Nitrogen assimilation
Effector: Phosphorylated NtrB, signal histidine kinase
Regulator family: Fis
Regulator locus tag: Ent638_4098
Regulog: NtrC - Enterobacteriales
